A KEGG ortholog group

Pathways:
Neuroactive ligand-receptor interaction (map04080)
Hormone signaling (map04081)
Melanogenesis (map04916)

Diseases:
Melanoma (H00038)
Oculocutaneous albinism (H00168)

Functional classification:
KEGG Orthology (KO) > Brite Hierarchies > Protein families: signaling and cellular processes > G protein-coupled receptors
G protein-coupled receptors > Rhodopsin family > Peptide > Melanocortin

The ortholog described above: melanocortin 1 receptor
KEGG ortholog K04199
Symbol: MC1R

Genes in model organisms:
Homo sapiens (human): MC1R
Mus musculus (house mouse): Mc1r
Rattus norvegicus (rat): Mc1r
Danio rerio (zebrafish): mc1r

Cross-references:
GO: 0004977

References:
Mountjoy KG et al. The cloning of a family of genes that encode the melanocortin receptors. Science 257:1248-51 (1992) PMID:1325670
